Category: Adult testis
Organism: Homo sapiens
Source: UniProt tissue, tissue

Members (38):
ATXN2L, BRDT, CCDC62, CCDC65, CCNE2, CCR10, CDC45, CTAG1B, DKKL1, DRAP1, FAM170B, FARP1, GSC2, HOMEZ, IQCH, KLHL7, LINS1, MYCLP1, PHF7, PIAS2, PIWIL2, PRNT, PTTG1, SPATA22, SPATA8, STK36, SUGP1, SUGP2, TBC1D21, TBX6, TESC, TGIF2LX, TGIF2LY, TNFRSF10D, TPD52L3, UBA6, ZIM2, ZNF174